N-methylnicotinamide
Homo sapiens, Comparative Toxicogenomics Database, MeSH C008472

Effects on cell and tissue processes:
- N-methylnicotinamide results in decreased fatty acid transport, in Caco-2 Cells (PMID 24767308)
